Signed pathway graph from Reactome. Organism: Homo sapiens.

ATP activates or gives rise to (+) Cyclin B:phospho-Cdc2(Thr 14); Cyclin A:phospho-Cdc2(Thr 14); phospho-cyclin B1(CRS):phosph-Cdc2(Thr 161); Cyclin A:phospho-Cdc2(Thr 161, Thr 14, Tyr 15); Cyclin B1:phospho-Cdc2 (Thr 14, Thr 161); Cyclin B1:phospho-Cdc2(Thr 161, Thr 14, Tyr 15); ADP; Cyclin A:phospho-Cdc2(Thr 14, Thr 161)
H2O activates or gives rise to (+) Cyclin B1:phospho-Cdc2(Thr 161); Cyclin A:Cdc2; phosphate
CAK activates or gives rise to (+) ADP; Cyclin A:phospho-Cdc2(Thr 14, Thr 161)
Cdc25 activates or gives rise to (+) Cyclin B1:phospho-Cdc2(Thr 161); phosphate; Cdc25
nuclear Cyclin B1:phospho-Cdc2 ( Thr 14) complexes activates or gives rise to (+) Cyclin B1:phospho-Cdc2 (Thr 14, Thr 161); ADP
Cyclin B1:phospho-Cdc2 (Thr 14, Thr 161) activates or gives rise to (+) Cyclin B1:phospho-Cdc2(Thr 161, Thr 14, Tyr 15); ADP
Cyclin B:Cdc2 complex is a complex of CDC2, Cyclin B
Cyclin B:Cdc2 complex activates or gives rise to (+) Cyclin B:phospho-Cdc2(Thr 14); ADP
PKMYT1 activates or gives rise to (+) Cyclin A:phospho-Cdc2(Thr 14)
WEE1 activates or gives rise to (+) ADP
XPO1 activates or gives rise to (+) Cyclin B1:phospho-Cdc2(Thr 161, Thr 14, Tyr 15)
Cyclin B1:phospho-Cdc2(Thr 161, Thr 14, Tyr 15) activates or gives rise to (+) phosphate; Cyclin B1:phospho-Cdc2(Thr 161)
Cyclin B1:phospho-Cdc2(Thr 161) activates or gives rise to (+) phospho-cyclin B1(CRS):phosph-Cdc2(Thr 161); ADP
phospho-cyclin B1(CRS):phosph-Cdc2(Thr 161) activates or gives rise to (+) phospho-cyclin B1(CRS):phosph-Cdc2(Thr 161)
CDC25B activates or gives rise to (+) CDC25B
Cyclin A:Cdc2 is a complex of CDC2
Cyclin A:Cdc2 activates or gives rise to (+) ADP; Cyclin A:phospho-Cdc2(Thr 14)
Cyclin A:phospho-Cdc2(Thr 14) activates or gives rise to (+) Cyclin A:phospho-Cdc2(Thr 14); ADP; Cyclin A:phospho-Cdc2(Thr 14, Thr 161)
Cyclin A:phospho-Cdc2(Thr 14, Thr 161) activates or gives rise to (+) Cyclin A:phospho-Cdc2(Thr 161, Thr 14, Tyr 15); ADP
Cyclin A:phospho-Cdc2(Thr 161, Thr 14, Tyr 15) activates or gives rise to (+) Cyclin A:Cdc2; phosphate

Genes (4): CDC25B, PKMYT1, WEE1, XPO1

Pathway: Cyclin A/B1 associated events during G2/M transition